MNXR120579: 1-acylglycerol-3-phosphate O-acyltransferase

Reaction: 1-(11Z-octadecenoyl)-sn-glycero-3-phosphate + O-(S-9Z-hexadecenoylpantetheine-4'-phosphoryl)-L-serine residue = 1-(11Z-octadecenoyl)-2-(9Z-hexadecenoyl)-sn-glycero-3-phosphate + a soluble [acyl-carrier protein]
Mass and charge balanced.
Compounds:
- 1-(11Z-octadecenoyl)-sn-glycero-3-phosphate (MNXM162884; slm:000020624), C21H39O7P, charge -2, SMILES CCCCCC/C=C\CCCCCCCCCC(=O)OC[C@@H](O)COP(=O)([O-])[O-]
- O-(S-9Z-hexadecenoylpantetheine-4'-phosphoryl)-L-serine residue (MNXM5881; chebi:83989), C30H53N3O9PS*2, charge -1, SMILES [*]N[C@@H](COP(=O)([O-])OCC(C)(C)[C@@H](O)C(=O)NCCC(=O)NCCSC(=O)CCCCCCC/C=C\CCCCCC)C([*])=O
- 1-(11Z-octadecenoyl)-2-(9Z-hexadecenoyl)-sn-glycero-3-phosphate (MNXM164033; slm:000021622), C37H67O8P, charge -2, SMILES CCCCCC/C=C\CCCCCCCCCC(=O)OC[C@H](COP(=O)([O-])[O-])OC(=O)CCCCCCC/C=C\CCCCCC
- a soluble [acyl-carrier protein] (MNXM740695; metacycM:ACP), C14H25N3O8PS*2, charge -1, SMILES [*]N[C@@H](COP(=O)([O-])OCC(C)(C)[C@@H](O)C(=O)NCCC(=O)NCCS)C([*])=O
EC numbers: 2.3.1.51 (1-acylglycerol-3-phosphate O-acyltransferase)

The same reaction in each source database:
- MetaCyc RXN-17013: a palmitoleoyl-[acp] + 1-cis-vaccenoyl-sn-glycerol-3-phosphate => 1-cis-vaccenoyl-2-palmitoleoyl-sn-glycerol-3-phosphate + a soluble [acyl-carrier protein]
